Archaeosine-tRNA biosynthesis in Pyrococcus abyssi (strain GE5 / Orsay)

Class: tRNA modification

Member: tRNA-guanine(15) transglycosylase, gene tgtA (PYRAB11160), UniProt Q9UZN0, EC 2.4.2.48
  guanosine(15) in tRNA + 7-cyano-7-carbaguanine = 7-cyano-7-carbaguanosine(15) in tRNA + guanine [RHEA:43164]
  Cofactors: Zn(2+)
  Evidence for the pathway: by sequence model
